S-allylcysteine
Homo sapiens, Comparative Toxicogenomics Database, MeSH C065299

S-allylcysteine results in increased expression of protein:
- CDH1, JUP (PMID 17155983)
- FADD, FASLG (PMID 31067004)

S-allylcysteine results in increased phosphorylation of protein:
- ACACA, CAMK2A (PMID 23465592)
- TP53 (PMID 31067004)

S-allylcysteine results in decreased expression of protein:
- BCL2 (PMID 17155983)
- SREBF1 (PMID 23465592)

S-allylcysteine results in increased cleavage of protein:
- CASP3 (PMID 17155983)

S-allylcysteine results in increased activity of protein:
- CASP8 (PMID 31067004)

Interactions in context:
- dorsomorphin inhibits the reaction [S-allylcysteine results in increased phosphorylation of ACACA protein] (PMID 23465592)
- S-allylcysteine promotes the reaction [Fatty Acids, Nonesterified results in increased phosphorylation of ACACA protein] (PMID 23465592)
- sirtinol inhibits the reaction [S-allylcysteine results in increased phosphorylation of ACACA protein] (PMID 23465592)
- STO 609 inhibits the reaction [S-allylcysteine results in increased phosphorylation of ACACA protein] (PMID 23465592)
- S-allylcysteine promotes the reaction [FAS protein binds to FADD protein] (PMID 31067004)
- SB 203580 inhibits the reaction [S-allylcysteine promotes the reaction [FAS protein binds to FADD protein]] (PMID 31067004)
- S-allylcysteine promotes the reaction [FAS protein binds to FASLG protein] (PMID 31067004)
- S-allylcysteine promotes the reaction [FAS protein binds to FAS protein] (PMID 31067004)
- SB 203580 inhibits the reaction [S-allylcysteine promotes the reaction [FAS protein binds to FASLG protein]] (PMID 31067004)
- S-allylcysteine inhibits the reaction [Fatty Acids, Nonesterified results in increased expression of FASN mRNA] (PMID 23465592)
- S-allylcysteine inhibits the reaction [hydroquinone results in increased expression of HMOX1 protein] (PMID 32141582)
- S-allylcysteine inhibits the reaction [hydroquinone results in increased expression of NFE2L2 protein] (PMID 32141582)
- S-allylcysteine inhibits the reaction [hydroquinone results in increased expression of NQO1 protein] (PMID 32141582)
- S-allylcysteine inhibits the reaction [hydroquinone results in increased expression of SOD1 protein] (PMID 32141582)
- S-allylcysteine inhibits the reaction [hydroquinone results in increased expression of SOD2 protein] (PMID 32141582)
- dorsomorphin inhibits the reaction [S-allylcysteine results in decreased expression of SREBF1 protein] (PMID 23465592)
- S-allylcysteine inhibits the reaction [Fatty Acids, Nonesterified results in increased expression of and affects the localization of SREBF1 protein] (PMID 23465592)
- S-allylcysteine inhibits the reaction [Fatty Acids, Nonesterified results in increased expression of SREBF1 mRNA] (PMID 23465592)
- sirtinol inhibits the reaction [S-allylcysteine results in decreased expression of SREBF1 protein] (PMID 23465592)
- STO 609 inhibits the reaction [S-allylcysteine results in decreased expression of SREBF1 protein] (PMID 23465592)
- SB 203580 inhibits the reaction [S-allylcysteine results in increased phosphorylation of TP53 protein] (PMID 31067004)

Effects on cell and tissue processes:
- S-allylcysteine inhibits the reaction [Fatty Acids, Nonesterified results in increased activation of cysteine-type endopeptidase activity], in Hep G2 Cells (PMID 23465592)
- S-allylcysteine results in increased apoptotic body, in Hep G2 Cells (PMID 31067004)
- S-allylcysteine inhibits the reaction [hydroquinone results in increased apoptotic process], in Retinal Pigment Epithelium, Cell Line (PMID 32141582)
- S-allylcysteine results in increased apoptotic process, in Hep G2 Cells (PMID 31067004)
- SB 203580 inhibits the reaction [S-allylcysteine results in increased apoptotic process], in Hep G2 Cells (PMID 31067004)
- S-allylcysteine inhibits the reaction [Fatty Acids, Nonesterified results in increased cell death], in Hep G2 Cells (PMID 23465592)
- S-allylcysteine inhibits the reaction [hydroquinone results in decreased cellular metabolic process], in Retinal Pigment Epithelium, Cell Line (PMID 32141582)
- S-allylcysteine results in decreased cellular metabolic process, in Hep G2 Cells (PMID 31067004)
- dorsomorphin inhibits the reaction [S-allylcysteine inhibits the reaction [Fatty Acids, Nonesterified results in increased cholesterol biosynthetic process]], in Hep G2 Cells (PMID 23465592)
- S-allylcysteine inhibits the reaction [Fatty Acids, Nonesterified results in increased cholesterol biosynthetic process], in Hep G2 Cells (PMID 23465592)
- S-allylcysteine inhibits the reaction [Fatty Acids, Nonesterified results in increased reactive oxygen species metabolic process], in Hep G2 Cells (PMID 23465592)
- S-allylcysteine inhibits the reaction [[hydroquinone affects reactive oxygen species metabolic process] which results in increased abundance of Reactive Oxygen Species], in Retinal Pigment Epithelium, Cell Line (PMID 32141582)
- dorsomorphin inhibits the reaction [S-allylcysteine inhibits the reaction [Fatty Acids, Nonesterified results in increased triglyceride biosynthetic process]], in Hep G2 Cells (PMID 23465592)
- S-allylcysteine inhibits the reaction [Fatty Acids, Nonesterified results in increased triglyceride biosynthetic process], in Hep G2 Cells (PMID 23465592)
